Relations of Homo sapiens ORMDL2 in Comparative Toxicogenomics Database, through Pathway Commons
Pathway Commons computed the links between genes from records about chemicals. Many just mean that two genes share a chemical or a treatment in the cited papers.

ORMDL2 has its expression controlled by NOG [PMID 27188386].
ORMDL2 is affected by (-)-epigallocatechin 3-gallate [PMID 22079256]; 2,3,7,8-tetrachlorodibenzodioxine [PMID 20106945, 21632981]; Lactic Acid [PMID 30851411]; aflatoxin B1 [PMID 20106945, 21632981]; all-trans-retinoic acid [PMID 33167477]; aristolochic acid A [PMID 33212167]; benzo[a]pyrene [PMID 20106945, 21632981, 21715664, 22316170]; bisphenol A [PMID 33376534]; cadmium atom [PMID 24376830]; cisplatin [PMID 27392435]; cobalt dichloride [PMID 19376846]; copper(II) sulfate [PMID 19549813]; cyclosporin A [PMID 25562108]; disodium selenite [PMID 18175754]; diuron [PMID 35967413]; dorsomorphin [PMID 27188386]; doxorubicin [PMID 29803840]; isotretinoin [PMID 20436886]; ivermectin [PMID 32959892]; menadione [PMID 20044591]; nickel atom [PMID 23195993]; ochratoxin A [PMID 19287073]; ozone [PMID 35430440]; phenylmercury acetate [PMID 26272509, 27188386]; picoxystrobin [PMID 33512557].
ORMDL2 is affected by potassium chromate [PMID 22079256]; quercetin [PMID 21632981]; rotenone [PMID 33512557]; sodium dichromate [PMID 17685462]; trichostatin A [PMID 28542535]; urethane [PMID 28818685]; valproic acid [PMID 23179753, 25979313, 27188386, 29154799]; vorinostat [PMID 27188386].